AAur_3503 regulon
Arthrobacter aurescens TC1, RegPrecise 3

Biological process: Sugar utilization
Regulator family: LacI
Regulator locus tag: AAur_3503
Regulog: AAur_3503 - Micrococcineae
Regulator type: Transcription factor
Regulation mode: repressor
Size: 5 genes in 1 operons
Method: comparative genomics reconstruction; positions are relative to the first gene's start codon

Regulated operons:
Operon AAur_3501-Aaur_3500-Aaur_3499-AAur_3498-thuA
  Sites: CTTTGGAATCGATTCCACGG at -163 (score 6.8); ATTTGGAATCGATTCCACGA at -118 (score 6.6)
  AAur_3501: Putative sugar ABC transporter, solute-binding domain protein
  Aaur_3500 (AAur_3500): Putative sugar ABC transporter, permease protein
  Aaur_3499 (AAur_3499): Putative sugar ABC transporter, permease component
  AAur_3498: putative sugar oxidoreductase
  thuA (AAur_3497): Trehalose utilization protein
